Relations of Homo sapiens RPL7AP70 in Comparative Toxicogenomics Database, through Pathway Commons

RPL7AP70 is affected by chloropicrin [PMID 26352163].